MNXR152475: R07471

Reaction: castasterone (MNXM736443) = brassinolide (MNXM739698)
Not balanced or not checked.
EC numbers: 1.14.-.-

The same reaction in each source database:
- ModelSEED rxn07303 (R07471): Castasterone = Brassinolide
